2',3'-O-(2,4,6-trinitrophenyl)adenosine 5'-triphosphate
Homo sapiens, Comparative Toxicogenomics Database, MeSH C009587

Effects on cell and tissue processes:
- 2',3'-O-(2,4,6-trinitrophenyl)adenosine 5'-triphosphate inhibits the reaction [Adenosine Triphosphate affects cellular calcium ion homeostasis], in Mesencephalon, Neural Stem Cells, Cell Line, Intracellular Space (PMID 33269408)
- 2',3'-O-(2,4,6-trinitrophenyl)adenosine 5'-triphosphate inhibits the reaction [alpha,beta-methyleneadenosine 5'-triphosphate affects cellular calcium ion homeostasis], in Mesencephalon, Neural Stem Cells, Cell Line, Intracellular Space (PMID 33269408)
- A-317491 inhibits the reaction [2',3'-O-(2,4,6-trinitrophenyl)adenosine 5'-triphosphate inhibits the reaction [alpha,beta-methyleneadenosine 5'-triphosphate affects cellular calcium ion homeostasis]], in Mesencephalon, Neural Stem Cells, Cell Line, Intracellular Space (PMID 33269408)
